# XRCC2 mutation
KEGG variant 7516v1, Homo sapiens
Type: Loss of function
Gene: XRCC2  X-ray repair cross complementing 2

Variations:
mutations; OmimVar: 600375

Networks:
Double-strand break repair (nt06506)
Interstrand crosslink repair (nt06508)

Diseases:
Fanconi anemia (H00238)
Premature ovarian failure (H00627)

References:
Thacker J et al. Localization to chromosome 7q36.1 of the human XRCC2 gene, determining sensitivity to DNA-damaging agents. Hum Mol Genet 4:113-20 (1995) PMID:7711722
Zhang YX et al. XRCC2 mutation causes premature ovarian insufficiency as well as non-obstructive azoospermia in humans. Clin Genet 95:442-443 (2019) doi:10.1111/cge.13475
